Regulon: NtcB regulon
Species: Nostoc sp. PCC 7120
Database: RegPrecise 3
Biological process: Nitrogen assimilation
Effector: Nitrite
Regulator family: LysR
Regulator locus tag: all0602
Regulog: NtcB - Cyanobacteria
Regulator type: Transcription factor
Regulation mode: activator (repressor)
Size: 13 genes in 5 operons
Method: comparative genomics reconstruction; positions are relative to the first gene's start codon

Regulated operons:
- nirA-nrtA-nrtB-nrtC-nrtD-narB. Site: ATGCAGAAAACGCAT at -562 (score 4.8). Genes: nirA (alr0607): ferredoxin--nitrite reductase; nrtA (alr0608): nitrate/nitrite ABC transport system, substrate-binding protein; nrtB (alr0609): nitrate/nitrite ABC transport system, permease protein; nrtC (alr0610): nitrate/nitrite ABC transport system, ATP-binding protein; nrtD (alr0611): nitrate/nitrite ABC transport system, ATP-binding protein; narB (alr0612): nitrate reductase.
- nrtB-nrtC-nrtA. Site: ATGCAATTTTTACAA at -135 (score 4.4). Genes: nrtB (all3335): nitrate/nitrite ABC transport system, permease protein; nrtC (all3334): nitrate/nitrite ABC transport system, ATP-binding protein; nrtA (all3333): nitrate/nitrite ABC transport system, substrate-binding protein.
- ntcB. Site: ATGCCGTAAATGTAA at -31 (score 3.9). Genes: ntcB (all0602): nitrogen assimilation transcriptional activator NtcB.
- psbL-psbJ. Site: ATGCAGTTTATTCAA at -41 (score 4.2). Genes: psbL (asr3847): photosystem II protein L; psbJ (asr3848): photosystem II protein J.
- psbM. Site: ATGCGGTACTTGTAT at -257 (score 4.3). Genes: psbM (asl0883): photosystem II reaction centre M protein.
